Epinephrine
Lithobates pipiens, Comparative Toxicogenomics Database, MeSH D004837

Effects on cell and tissue processes:
- Desipramine promotes the reaction [Epinephrine results in increased membrane hyperpolarization], in Ganglia, Sympathetic, Neurons (PMID 6086877)
- Epinephrine results in increased membrane hyperpolarization, in Ganglia, Sympathetic, Neurons (PMID 6086877)
- Erythrosine inhibits the reaction [Epinephrine results in increased membrane hyperpolarization], in Ganglia, Sympathetic, Neurons (PMID 6086877)
